Regulon: His_leader regulon
Species: Enterobacter sp. 638
Database: RegPrecise 3
Biological process: Histidine biosynthesis
Regulator family: RF00514
Regulog: His_leader - Enterobacteriales
Regulator type: RNA regulatory element
Size: 8 genes in 1 operons
Method: comparative genomics reconstruction; positions are relative to the first gene's start codon

Regulated operons:
- hisG-hisD-hisC-hisB-hisH-hisA-hisF-hisI. Element: CATCATCACCATCAT... at -168 (score 128.5). Genes: hisG (Ent638_2631): ATP phosphoribosyltransferase (EC 2.4.2.17); hisD (Ent638_2632): Histidinol dehydrogenase (EC 1.1.1.23); hisC (Ent638_2633): Histidinol-phosphate aminotransferase (EC 2.6.1.9); hisB (Ent638_2634): Histidinol-phosphatase (EC 3.1.3.15) / Imidazoleglycerol-phosphate dehydratase (EC 4.2.1.19); hisH (Ent638_2635): Imidazole glycerol phosphate synthase amidotransferase subunit (EC 2.4.2.-); hisA (Ent638_2636): Phosphoribosylformimino-5-aminoimidazole carboxamide ribotide isomerase (EC 5.3.1.16); hisF (Ent638_2637): Imidazole glycerol phosphate synthase cyclase subunit (EC 4.1.3.-); hisI (Ent638_2638): Phosphoribosyl-AMP cyclohydrolase (EC 3.5.4.19) / Phosphoribosyl-ATP pyrophosphatase (EC 3.6.1.31).
